Pathway figure: Gut microbiota, cirrhosis and alcohol regulate bile acid metabolism in the gut
Paper: Gut microbiota, cirrhosis and alcohol regulate bile acid metabolism in the gut. Jason M. Ridlon, et al. Dig Dis. ;33(3):338-345. PMC4470395, Figure 3

Caption: A. In healthy individuals, cholesterol is primarily converted to CA and CDCA by the neutral bile acid biosynthetic pathway. Sufficient quantities of bile salts enter the small intestine to prevent dysbiosis and the release of inflammatory markers (i.e., LPS). Bile acid 7α-dehydroxylating bacteria are found in normal range (103–105 cells per gram wet weight), and the ratio of secondary to primary bile acids in stool is high. B. In cirrhosis, the neutral pathway is repressed due to downregulation of CYP7A1 by proinflammatory cytokines, and the acidic pathway is the primary pathway for bile acid synthesis. Dysbiosis occurs due to lower concentration of bile salts entering the small bowel. This dybiosis is characterized by inflammation due to an increase in organisms with potent LPS such as members of the Enterobacteriaceae. The population of 7α-dehydroxylating bacteria in the colon is hypothesized to decrease due to lower levels of primary bile acids which are thought to serve the as an energy source. Consequently, ratio of secondary/primary bile acids is low in cirrhosis. Reproduced with permission from Gut Microbes ()
